TRS23 (SGD:S000002654)
GO-CAM causal activity model. Organism: Saccharomyces cerevisiae S288C.

Annotated activities:
- TRS23 acts in chromosome organization [mutant phenotype: PMID 18439903]
- TRS23 acts in endoplasmic reticulum to Golgi vesicle-mediated transport [genetic interaction: PMID 9564032]
Other statements:
- TRS23 (contributes to guanyl-nucleotide exchange factor activity) [mutant phenotype: PMID 17287728]
- TRS23 (part of TRAPPI protein complex) [direct assay: PMID 11239471]
- TRS23 (part of TRAPPII protein complex) [direct assay: PMID 11239471]
- TRS23 (part of TRAPPIII protein complex) [direct assay: PMID 20375281]